MNXR100443: Oxidized glutathione exchange

Reaction: glutathione disulfide [side 1] = glutathione disulfide [side 2]
Mass and charge balanced. Transport between compartments.

The same reaction in each source database:
- BiGG EX_gthox_e (Oxidized glutathione exchange): Oxidized glutathione [model boundary] = Oxidized glutathione [extracellular]
- BiGG GTHOXtex (Glutathione (ox) transport via diffusion (extracellular to periplasm)): Oxidized glutathione [periplasm] = Oxidized glutathione [extracellular]
- BiGG GTHOXtg (Gthox transport): Oxidized glutathione [peroxisome] = Oxidized glutathione [cytosol]
- BiGG GTHOXti (Oxidized glutathione irreversible uniport): Oxidized glutathione [cytosol] = Oxidized glutathione [extracellular]
- BiGG GTHOXtm (Glutathione(ox)transport,mitochondrial): Oxidized glutathione [mitochondrion] = Oxidized glutathione [cytosol]
- BiGG GTHOXtu (Oxidized glutathione transport via diffusion, lumen): Oxidized glutathione [u] = Oxidized glutathione [chloroplast]
- BiGG HMR_9628 (HMR 9628): Oxidized glutathione [cytosol] = Oxidized glutathione [endoplasmic reticulum]
- ModelSEED rxn08674 (glutathione (ox) transport via diffusion (extracellular to periplasm); GTHOXtex; Transport of oxidized glutathione; glutathione (ox) transport via diffusion; oxidized glutathione irreversible uniport): Oxidized glutathione [inside] = Oxidized glutathione [outside]
- ModelSEED rxn09677 (Transport of oxidized glutathione, extracellular; Transport of oxidized glutathione; U224; glutathione (ox) transport via diffusion; oxidized glutathione irreversible uniport): Oxidized glutathione [outside] = Oxidized glutathione [inside]
- ModelSEED rxn33119 (TR_met1017_c_x; Transport of oxidized glutathione; glutathione (ox) transport via diffusion; oxidized glutathione irreversible uniport): Oxidized glutathione [inside] = Oxidized glutathione [outside]
- ModelSEED rxn33123 (TR_met1017_c_p; Transport of oxidized glutathione; glutathione (ox) transport via diffusion; oxidized glutathione irreversible uniport): Oxidized glutathione [inside] = Oxidized glutathione [outside]
- VMH GTHOXtex: Oxidized glutathione [extracellular] => Oxidized glutathione [periplasm]
- VMH GTHOXti3: Oxidized glutathione [extracellular] => Oxidized glutathione [cytosol]
- VMH GTHOXti3pp: Oxidized glutathione [periplasm] => Oxidized glutathione [cytosol]
- VMH HMR_9628: Oxidized glutathione [endoplasmic reticulum] => Oxidized glutathione [cytosol]
